LPS lipid A biosynthesis in Rickettsia typhi (strain ATCC VR-144 / Wilmington)

Class: Bacterial outer membrane biogenesis

Member: Lipid-A-disaccharide synthase, gene lpxB (RT0311), UniProt Q68X51, EC 2.4.1.182
  a lipid X + a UDP-2-N,3-O-bis[(3R)-3-hydroxyacyl]-alpha-D-glucosamine = a lipid A disaccharide + UDP + H(+) [RHEA:67828]
  Evidence for the pathway: by sequence model
Member: UDP-3-O-acylglucosamine N-acyltransferase, gene lpxD (RT0008), UniProt Q68XZ4, EC 2.3.1.191
  a UDP-3-O-[(3R)-3-hydroxyacyl]-alpha-D-glucosamine + a (3R)-hydroxyacyl-[ACP] = a UDP-2-N,3-O-bis[(3R)-3-hydroxyacyl]-alpha-D-glucosamine + holo-[ACP] + H(+) [RHEA:53836]
  Function: Catalyzes the N-acylation of UDP-3-O-acylglucosamine using 3-hydroxyacyl-ACP as the acyl donor. Is involved in the biosynthesis of lipid A, a phosphorylated glycolipid that anchors the lipopolysaccharide to the outer membrane of the cell.
  Evidence for the pathway: by sequence model
